Pathway figure: Highlights the benefits of natural kinase inhibitors and their targeted effects on specific lung cancer cell lines, particularly in Small Cell Lung Cancer (SCLC)
Paper: Natural products as kinase inhibitors in lung cancer: molecular mechanisms, therapeutic potential, and clinical trials. Adil Farooq Wali, et al. Front Pharmacol. 2026 Feb 25;17(NA). PMC12975763, F8

Caption: Highlights the benefits of natural kinase inhibitors and their targeted effects on specific lung cancer cell lines, particularly in Small Cell Lung Cancer (SCLC). Natural compounds such as Curcumin, Resveratrol, Quercetin, Genistein, and EGCG are shown to exert anti-cancer effects on various lung cancer cell lines including A549, H4608, H1299, and others. These compounds modulate key pathways such as EGFR, mTOR, PI3K, and AKT, contributing to cancer cell growth inhibition. Their advantages include reduced toxicity, better tolerance, multi-targeted pathway inhibition, anti-inflammatory and antioxidant effects, and affordability, making them promising adjuncts or alternatives to conventional lung cancer therapies. Created in https://BioRender.com Abbreviations: AKT, protein kinase B; EGFR, epidermal growth factor receptor; PI3K, phosphoinositide 3-kinase; SCLC, small cell lung cancer; mTOR, mechanistic target of rapamycin
